A biochemical reaction

Equation
1D-myo-Inositol 3-phosphate + H2O <=> myo-Inositol + Orthophosphate

Compounds
  H2O (C00001, H2O)
  Orthophosphate (C00009, H3PO4)
  myo-Inositol (C00137, C6H12O6)
  1D-myo-Inositol 3-phosphate (C04006, C6H13O9P)

Substrate-product pairs
  myo-Inositol / 1D-myo-Inositol 3-phosphate (RC00078)

Pathways
  Streptomycin biosynthesis (map00521)
  Inositol phosphate metabolism (map00562)
  Metabolic pathways (map01100)
  Biosynthesis of secondary metabolites (map01110)

Modules
  Inositol phosphate metabolism, Ins(1,3,4,5)P4 => Ins(1,3,4)P3 => myo-inositol (M00131)

This reaction is 1D-myo-inositol 3-phosphate phosphohydrolase.
KEGG reaction R01187

Enzymes
  inositol-phosphate phosphatase (EC 3.1.3.25)

Orthologs
  myo-inositol-1(or 4)-monophosphatase (IMPA, suhB, K01092): human IMPA1, IMPA2; budding yeast INM2, INM1; Arabidopsis IMPL1; E. coli suhB
  inositol-phosphate phosphatase / L-galactose 1-phosphate phosphatase (VTC4, K10047): Arabidopsis VTC4
  inositol-phosphate phosphatase / L-galactose 1-phosphate phosphatase / histidinol-phosphatase (IMPL2, K18649): Arabidopsis IMPL2

Cross-references
  RHEA: 30742
